Ortholog: F420-non-reducing hydrogenase iron-sulfur subunit
KEGG ortholog K14127
Symbol: mvhD, vhuD, vhcD
EC: 1.12.99.-, 1.8.98.5, 1.8.98.6

Reactions catalysed
- 2 Reduced ferredoxin + 2 H+ <=> Hydrogen + 2 Oxidized ferredoxin (R00019)
- Coenzyme B + Coenzyme M + 2 Reduced ferredoxin + 2 H+ <=> Coenzyme M 7-mercaptoheptanoylthreonine-phosphate heterodisulfide + 2 Oxidized ferredoxin + 2 Hydrogen (R11943)
- Coenzyme B + Coenzyme M + 2 Reduced ferredoxin + 2 CO2 + 2 H+ <=> Coenzyme M 7-mercaptoheptanoylthreonine-phosphate heterodisulfide + 2 Oxidized ferredoxin + 2 Formate (R11944)

Pathways
- Methane metabolism (map00680)
- Metabolic pathways (map01100)
- Microbial metabolism in diverse environments (map01120)
- Carbon metabolism (map01200)

Modules
- Methanogenesis, methanol => methane (M00356)
- Methanogenesis, acetate => methane (M00357)
- Methanogenesis, methylamine/dimethylamine/trimethylamine => methane (M00563)
- Methanogenesis, CO2 => methane (M00567)

Functional classification
- Enzymes > 1. Oxidoreductases > 1.8  Acting on a sulfur group of donors > 1.8.98  With other, known, physiological acceptors > 1.8.98.5  H2:CoB-CoM heterodisulfide,ferredoxin reductase
- Enzymes > 1. Oxidoreductases > 1.8  Acting on a sulfur group of donors > 1.8.98  With other, known, physiological acceptors > 1.8.98.6  formate:CoB-CoM heterodisulfide,ferredoxin reductase

Cross-references
- COG: COG1908

References
- Stojanowic A et al. Physiological role of the F420-non-reducing hydrogenase (Mvh) from Methanothermobacter marburgensis. Arch Microbiol 180:194-203 (2003) doi:10.1007/s00203-003-0577-9
